MAZ (MYC-associated zinc finger protein (purine-binding transcription factor))
Signalling relations curated in SPIKE. Organism: Homo sapiens.

Upstream: MYC activates (+) MAZ by transcription regulation. MYC putative target genes [Zeller 2006, PMID 17093053]
Interacts with: DCC (Y2H) [PMID 11527412]; BPTF (Y2H) [PMID 10727212]